Fatty acid beta-oxidation in Aliivibrio salmonicida (strain LFI1238) (Vibrio salmonicida (strain LFI1238))

Class: Lipid metabolism

Member: 3-ketoacyl-CoA thiolase, gene fadA (VSAL_I2973), UniProt B6EGU1, EC 2.3.1.16
  an acyl-CoA + acetyl-CoA = a 3-oxoacyl-CoA + CoA [RHEA:21564]
  Location: Cytoplasm
  Function: Catalyzes the final step of fatty acid oxidation in which acetyl-CoA is released and the CoA ester of a fatty acid two carbons shorter is formed.
  Evidence for the pathway: by sequence model
Member: Fatty acid oxidation complex subunit alpha, gene fadB (VSAL_I2974), UniProt B6EGU2, EC 4.2.1.17, 5.1.2.3, 5.3.3.8, 1.1.1.35
  a (3S)-3-hydroxyacyl-CoA + NAD(+) = a 3-oxoacyl-CoA + NADH + H(+) [RHEA:22432]
  a (3S)-3-hydroxyacyl-CoA = a (2E)-enoyl-CoA + H2O [RHEA:16105]
  a 4-saturated-(3S)-3-hydroxyacyl-CoA = a (3E)-enoyl-CoA + H2O [RHEA:20724]
  (3S)-3-hydroxybutanoyl-CoA = (3R)-3-hydroxybutanoyl-CoA [RHEA:21760]
  a (3Z)-enoyl-CoA = a 4-saturated (2E)-enoyl-CoA [RHEA:45900]
  a (3E)-enoyl-CoA = a 4-saturated (2E)-enoyl-CoA [RHEA:45228]
  Function: Involved in the aerobic and anaerobic degradation of long-chain fatty acids via beta-oxidation cycle. Catalyzes the formation of 3-oxoacyl-CoA from enoyl-CoA via L-3-hydroxyacyl-CoA. It can also use D-3-hydroxyacyl-CoA and cis-3-enoyl-CoA as substrate.
  Evidence for the pathway: by sequence model
